Reaction catalysed:
- acetyl-CoA + phosphate = acetyl phosphate + CoA
Rhea reactions: acetyl-CoA + phosphate = acetyl phosphate + CoA (RHEA:19521)
Pathways recorded on its proteins:
- Metabolic intermediate biosynthesis; acetyl-CoA biosynthesis; acetyl-CoA from acetate (47)
- Amine and polyamine degradation; ethanolamine degradation (2)

Swiss-Prot proteins (49 in 47 organisms):
- Acetivibrio thermocellus (strain ATCC 27405 / DSM 1237 / JCM 9322 / NBRC 103400 / NCIMB 10682 / NRRL B-4536 / VPI 7372) (Clostridium thermocellum): pta (O52593)
- Acinetobacter baylyi (strain ATCC 33305 / BD413 / ADP1): pta (Q6FEP2)
- Bacillus subtilis (strain 168): pta (P39646)
- Borreliella burgdorferi (strain ATCC 35210 / DSM 4680 / CIP 102532 / B31) (Borrelia burgdorferi): pta (O51535)
- Buchnera aphidicola subsp. Acyrthosiphon pisum (strain APS) (Acyrthosiphon pisum symbiotic bacterium): pta (P57273)
- Buchnera aphidicola subsp. Baizongia pistaciae (strain Bp): pta (Q89AS7)
- Buchnera aphidicola subsp. Schizaphis graminum (strain Sg): pta (Q8K9W5)
- Clostridium acetobutylicum (strain ATCC 824 / DSM 792 / JCM 1419 / IAM 19013 / LMG 5710 / NBRC 13948 / NRRL B-527 / VKM B-1787 / 2291 / W): pta (P71103)
- Corynebacterium glutamicum (strain ATCC 13032 / DSM 20300 / JCM 1318 / BCRC 11384 / CCUG 27702 / LMG 3730 / NBRC 12168 / NCIMB 10025 / NRRL B-2784 / 534): pta (P77844)
- Deinococcus geothermalis (strain DSM 11300 / CIP 105573 / AG-3a): pta (Q1J2D0)
- Deinococcus radiodurans (strain ATCC 13939 / DSM 20539 / JCM 16871 / CCUG 27074 / LMG 4051 / NBRC 15346 / NCIMB 9279 / VKM B-1422 / R1): pta (Q9RY77)
- Escherichia coli (strain K12): eutD (P77218), pta (P0A9M8)
- Haemophilus influenzae (strain ATCC 51907 / DSM 11121 / KW20 / Rd): pta (P45107)
- Helicobacter pylori (strain J99 / ATCC 700824) (Campylobacter pylori J99): pta (Q9ZKU4)
- Methanosarcina thermophila: pta (P38503)
- Mycobacterium tuberculosis (strain ATCC 25618 / H37Rv): pta (P9WHP1)
- Mycobacterium tuberculosis (strain CDC 1551 / Oshkosh): pta (P9WHP0)
- Mycoplasma capricolum subsp. capricolum (strain California kid / ATCC 27343 / NCTC 10154): pta (Q49112)
- Mycoplasmoides genitalium (strain ATCC 33530 / DSM 19775 / NCTC 10195 / G37) (Mycoplasma genitalium): pta (P47541)
- Mycoplasmoides pneumoniae (strain ATCC 29342 / M129 / Subtype 1) (Mycoplasma pneumoniae): pta (P75359)
- Nitratidesulfovibrio vulgaris (strain ATCC 29579 / DSM 644 / CCUG 34227 / NCIMB 8303 / VKM B-1760 / Hildenborough) (Desulfovibrio vulgaris): pta (Q726S7)
- Nitrosomonas europaea (strain ATCC 19718 / CIP 103999 / KCTC 2705 / NBRC 14298): pta (Q820S1)
- Paracoccus denitrificans: pta (P39197)
- Pseudomonas aeruginosa (strain ATCC 15692 / DSM 22644 / CIP 104116 / JCM 14847 / LMG 12228 / 1C / PRS 101 / PAO1): pta (Q9I5A5)
- Pseudomonas putida (strain ATCC 47054 / DSM 6125 / CFBP 8728 / NCIMB 11950 / KT2440): pta (Q88PS4)
- Rhizobium meliloti (Ensifer meliloti) (Sinorhizobium meliloti): pta (Q9X448)
- Rickettsia felis (strain ATCC VR-1525 / URRWXCal2) (Rickettsia azadi): pta (Q4UNB1)
- Rickettsia prowazekii (strain Madrid E): pta (Q9ZE39)
- Rickettsia typhi (strain ATCC VR-144 / Wilmington): pta (Q68XX7)
- Salmonella typhimurium (strain LT2 / SGSC1412 / ATCC 700720): eutD (P41790), pta (Q8ZND6)
- Shigella flexneri: pta (P0A9M9)
- Staphylococcus aureus (strain COL): pta (Q5HI88)
- Staphylococcus aureus (strain MRSA252): pta (Q6GJ80)
- Staphylococcus aureus (strain MSSA476): pta (Q6GBP8)
- Staphylococcus aureus (strain MW2): pta (Q8NXW4)
- Staphylococcus aureus (strain Mu50 / ATCC 700699): pta (P65862)
- Staphylococcus aureus (strain N315): pta (P99092)
- Staphylococcus epidermidis (strain ATCC 12228 / FDA PCI 1200): pta (Q8CQ62)
- Staphylococcus epidermidis (strain ATCC 35984 / DSM 28319 / BCRC 17069 / CCUG 31568 / BM 3577 / RP62A): pta (Q5HRF7)
- Streptomyces avermitilis (strain ATCC 31267 / DSM 46492 / JCM 5070 / NBRC 14893 / NCIMB 12804 / NRRL 8165 / MA-4680): pta (Q82JD2)
- Streptomyces coelicolor (strain ATCC BAA-471 / A3(2) / M145): pta (Q8CJR5)
- Synechocystis sp. (strain ATCC 27184 / PCC 6803 / Kazusa): pta (P73662)
- Thermoanaerobacterium thermosaccharolyticum (strain ATCC 7956 / DSM 571 / NCIMB 9385 / NCA 3814 / NCTC 13789 / WDCM 00135 / 2032) (Clostridium thermosaccharolyticum): pta (Q59330)
- Thermotoga maritima (strain ATCC 43589 / DSM 3109 / JCM 10099 / NBRC 100826 / MSB8): pta (Q9X0L4)
- Treponema pallidum (strain DSM 117211 / Nichols): pta (O83132)
- Vibrio cholerae serotype O1 (strain ATCC 39315 / El Tor Inaba N16961): pta (Q9KT08)
- Yersinia pestis: pta (Q7CJ96)

This is EC 2.3.1.8, phosphate acetyltransferase.
Other names: phosphoacylase; phosphotransacetylase
Class: Transferases (EC 2.-.-.-) > Acyltransferases (EC 2.3.-.-) > Transferring groups other than amino-acyl groups (EC 2.3.1.-)
Comments:
- Also acts with other short-chain acyl-CoAs.
